ROS1: innate immunity interactions
Curated in InnateDB. Organism: Homo sapiens.

IKBKG interacts with ROS1 (physical association). protein array, PMID 20098747